(2R)-2,4-dihydroxybutanoate (cpd48131) in ModelSEED biochemistry

formula C4H7O4, charge -1, mass 119.097; SMILES O=C([O-])[C@H](O)CCO; InChIKey UFYGCFHQAXXBCF-GSVOUGTGSA-M

MetaCyc CPD-25708

Formed in:
- H2O + 3-deoxy-L-glycero-tetronate => H+ + (2R)-2,4-dihydroxybutanoate (rxn59143)
Consumed in:
- Acceptor + (2R)-2,4-dihydroxybutanoate <=> Donor-H2 + (2R)-2-hydroxy-4-oxobutanoate (rxn57949)
- ATP + CoA + (2R)-2,4-dihydroxybutanoate <=> PPi + AMP + (2R)-2,4-dihydroxybutanoyl-CoA (rxn59549)